One subsystem of OptFlux repository model iLB1027, a genome-scale metabolic model of an organism that the file does not name: 1 reaction and 2 genes.
The model file names no subsystems; reactions are grouped by the subsystem or pathway that their identifiers have in BiGG, VMH, KEGG or MetaCyc, so a group may be only a fragment of its pathway.

reaction | equation | compartment | EC | gene rule | PMID
Acyl-CoA dehydrogenase (16:0) | FAD, oxidized + Palmitoyl-CoA (C16:0) => (2E)-hexadecenoyl-CoA + FADH2, reduced | mitochondrion | - | G_309784 or G_311550 | -

Subsystem: Fatty Acid Degradation